Relations of Homo sapiens SLC22A2 in Recon X, through Pathway Commons
These relations were computed from reaction records, so a cited paper may support only one of the underlying steps.

SLC22A2 catalyses a step that follows the step catalysed by ACHE [PMID 1517212, 11283752, 12883891]; CBR1 [PMID 8740524, 9187257, 9740676, 12827517, 12883891]; CHAT [PMID 10861222, 12883891]; DBH [PMID 12883891]; HDC [PMID 12883891, 14466899]; MOXD1 [PMID 12883891]; PHOSPHO1 [PMID 12883891, 15175005]; PLD2 [PMID 9395408, 9582313, 12883891]; PRDX6 [PMID 9164836, 12883891]; PTDSS1 [PMID 12883891]; SLC5A7 [PMID 11027560, 11068039, 12675135, 12883891]; SLC6A2 [PMID 12719981, 12883891]; SLC6A3 [PMID 12719981, 12883891]; SLC6A4 [PMID 12719981, 12883891]; SLCO1A2 [PMID 8787677, 9187257, 9334206, 12507753, 12827517, 12883891]; SLCO2A1 [PMID 8787677, 9187257, 9334206, 12507753, 12827517, 12883891]; SLCO3A1 [PMID 8787677, 9187257, 9334206, 12507753, 12827517, 12883891]; SLCO4A1 [PMID 8787677, 9187257, 9334206, 12507753, 12827517, 12883891].
SLC22A2 catalyses a step that precedes the step catalysed by AANAT [PMID 8661026, 12883891]; AOC1 [PMID 8920635, 9653080, 10344773, 12883891, 15035803]; AOC2 [PMID 8920635, 9653080, 11134050, 12883891, 15035803]; AOC3 [PMID 8920635, 9653080, 11134050, 12883891, 15035803]; CBR1 [PMID 8740524, 9187257, 9740676, 12827517, 12883891]; CHAT [PMID 10861222, 12883891]; CHKA [PMID 12883891]; CHKB [PMID 12883891]; COMT [PMID 1847521, 12883891]; COMTD1 [PMID 12883891]; CYP2D6 [PMID 9187257, 12827517, 12883891, 15579107]; DBH [PMID 12883891]; HNMT [PMID 7943261, 12883891]; IDO1 [PMID 1061163, 12883891]; INMT [PMID 12883891]; MAOA [PMID 8211186, 8920635, 9260930, 9653080, 11134050, 12883891 and 1 more]; MAOB [PMID 8920635, 9653080, 11134050, 12883891, 15035803]; MOXD1 [PMID 12883891]; PNMT [PMID 3372503, 9260930, 12883891]; PRDX6 [PMID 9164836, 12883891]; PTDSS1 [PMID 12883891]; SLC5A7 [PMID 11027560, 11068039, 12675135, 12883891]; SLC6A2 [PMID 12719981, 12883891]; SLC6A3 [PMID 12719981, 12883891]; SLC6A4 [PMID 12719981, 12883891].
SLC22A2 catalyses a step that precedes the step catalysed by SLCO1A2 [PMID 8787677, 9187257, 9334206, 12507753, 12827517, 12883891]; SLCO2A1 [PMID 8787677, 9187257, 9334206, 12507753, 12827517, 12883891]; SLCO3A1 [PMID 8787677, 9187257, 9334206, 12507753, 12827517, 12883891]; SLCO4A1 [PMID 8787677, 9187257, 9334206, 12507753, 12827517, 12883891]; SULT1A2 [PMID 11535246, 12883891, 15293241].
SLC22A2 controls transport of the chemical choline [PMID 9260930, 9655880, 12883891, 16788146]; debrisoquin [PMID 9187257, 12827517, 12883891]; dopaminium(1+) [PMID 9260930, 9655880, 12883891, 16788146]; histaminium [PMID 9260930, 9655880, 12883891, 16788146]; noradrenaline [PMID 12883891]; prostaglandin E2(1-) [PMID 9187257, 12827517, 12883891]; prostaglandin F2alpha(1-) [PMID 9187257, 12827517, 12883891]; serotonin(1+) [PMID 9260930, 12883891, 16788146].